NFkB-induced expression of MHC-I
MHC Class I Downregulation in Cancer: Underlying Mechanisms and Potential Targets for Cancer Immunotherapy. Annelisa M. Cornel, et al. Cancers (Basel). 2020 Jul;12(7):1760. PMC7409324, F2

NFkB-induced expression of MHC-I. Transcriptional activation of MHC-I heavy chain, but also other genes encoding for antigen processing machinery (APM) proteins, can be initiated by both the canonical (A) and non-canonical (B) NFkB pathway. IkB = inhibitors of kB; IKK = IkB kinase; NEMO = NF-kappa-B essential modulator; NIK = NFkB-inducing kinase; RIP-1 = receptor-interacting protein 1; TAK1 = TGF-β-activated kinase 1; TLR = toll-like receptor; TNFR = TNFα receptor; TRAF = TNF receptor-associated factor.

Automatic matches of the figure's words to Homo sapiens gene names (unchecked): TRAF2, TRAF6, RELA, RELB
